# INO80 (INO80 complex ATPase subunit)

Organism: Homo sapiens
Source: CollecTRI2
Regulator class: candidate transcription cofactor
Content: signed links from curated resources and from text mining of abstracts (ExTRI2); counts in brackets are statements of an increase or a decrease

Activated targets (17):
- BCCIP (BRCA2 and CDKN1A interacting protein): ExTRI2; PMID 27535137
- BGLAP (bone gamma-carboxyglutamate protein): ExTRI2; PMID 27804957
- BMPR1A (bone morphogenetic protein receptor type 1A): ExTRI2; PMID 31334575
- CER1 (cerberus 1, DAN family BMP antagonist): ExTRI2 (3 up, 0 down); PMID 26975355
- COL15A1 (collagen type XV alpha 1 chain): ExTRI2; PMID 34279605
- COL1A1 (collagen type I alpha 1 chain): ExTRI2; PMID 27804957
- H2AX (H2A.X variant histone): ExTRI2; PMID 24163101
- HHEX (hematopoietically expressed homeobox): ExTRI2 (3 up, 0 down); PMID 26975355
- HMOX1 (heme oxygenase 1): ExTRI2; PMID 28270832
- LEFTY1 (left-right determination factor 1): ExTRI2 (3 up, 0 down); PMID 26975355
- MET (MET proto-oncogene, receptor tyrosine kinase): ExTRI2; PMID 29653123
- NANOG (Nanog homeobox): ExTRI2 (2 up, 0 down); PMID 27750218
- NKX1-2 (NK1 homeobox 2): ExTRI2; PMID 29653123
- RAD54B (RAD54 homolog B): ExTRI2 (3 up, 0 down); PMID 20687897
- RUNX2 (RUNX family transcription factor 2): ExTRI2; PMID 27804957
- SP7 (Sp7 transcription factor): ExTRI2; PMID 27804957
- XRCC3 (X-ray repair cross complementing 3): ExTRI2 (3 up, 0 down); PMID 20687897

Repressed targets (3):
- BMP4 (bone morphogenetic protein 4): ExTRI2 (0 up, 4 down); PMID 26975355
- CDKN1A (cyclin dependent kinase inhibitor 1A): ExTRI2 (1 up, 4 down); PMID 26340092, 30055111, 31035388
- MIR372 (microRNA 372): ExTRI2; PMID 37445863

Targets with no sign in the literature, given a positive sign by the database's default rules (3):
- BRCA2 (BRCA2 DNA repair associated): ExTRI2; PMID 27535137
- MEF2C (myocyte enhancer factor 2C): ExTRI2; PMID 38152931
- CHEK2 (checkpoint kinase 2): ExTRI2; PMID 25959398
